TRAIL signaling pathway indicating the therapeutic targets modulated by flavonoid compounds
TRAIL-Sensitizing Effects of Flavonoids in Cancer. Anderson Luiz-Ferreira, et al. Int J Mol Sci. 2023 Dec;24(23). PMC10706592, F3

Schematic representation of the TRAIL signaling pathway indicating the therapeutic targets modulated by flavonoid compounds. The blue and red boxes indicate upregulation and downregulation, respectively, of the target protein by the indicated flavonoids. Created with BioRender.com

Possible Homo sapiens genes, matched automatically to the figure's text: BID, FADD, XIAP
